Tymp (MGI:MGI:1920212)
GO-CAM causal activity model. Organism: Mus musculus.

Annotated activities:
- Tymp has 1,4-alpha-oligoglucan phosphorylase activity [author statement supported by traceable reference: PMID 10229200]
- Tymp acts causally upstream of or within animal organ morphogenesis [author statement supported by traceable reference: PMID 10229200]
- Tymp acts causally upstream of or within chemotaxis [author statement supported by traceable reference: PMID 10229200]